1-hydroxymethylmidazolam glucuronide
Homo sapiens, Comparative Toxicogenomics Database, MeSH C061795

Interactions in context:
- [CYP3A4 protein results in increased glucuronidation of 1-hydroxymethylmidazolam] which results in increased abundance of 1-hydroxymethylmidazolam glucuronide (PMID 27485346)
